Automatic matches of the figure's words to Homo sapiens gene names (unchecked): TLR4, CD14, MYD88, TIRAP, VWF, VCAM1, ICAM1
Automatic matches of the figure's words to Mus musculus gene names (unchecked): Cd14, Myd88, Tirap, Vwf

Caption: Proposed model of heme-induced stasis. Intravascular hemolysis in SCD leads to release of heme from methemoglobin S. Heme release can be blocked by haptoglobin or the liberated heme can be bound and removed by hemopexin. When plasma levels of haptoglobin and hemopexin are depleted, heme can activate TLR4 signaling at the EC membrane independently of LPS, but in manner similar to LPS + LPS binding protein that is dependent on cofactors CD14 and MyD88. TLR4 signaling, which can be inhibited by TAK-242, leads to the activation of NF-κB phospho-p65 and the transcription of NF-κB–responsive genes in ECs including VCAM-1, P-selectin, E-selectin, interleukin-1, interleukin-6, interleukin-8, and tissue factor. TLR4 signaling also activates an acute stress sentinel pathway that involves PKC activation leading to the production of ROS by endothelial NOX and EC degranulation of WPB P-selectin and VWF to the cell surface. Rapid mobilization of P-selectin and VWF to the cell surface, triggers vaso-occlusion. Vaso-occlusion also requires the expression of NF-κB–responsive adhesion molecules VCAM-1, ICAM-1, and E-selectin that are chronically upregulated on the endothelium of transgenic sickle mice in steady state.
Paper: Heme triggers TLR4 signaling leading to endothelial cell activation and vaso-occlusion in murine sickle cell disease. John D. Belcher, et al. Blood. 2014 Jan 16;123(3):377-390. PMC3894494, F7
Pathway figure: Proposed model of heme-induced stasis
